Increase, Chromosomal aberrations leads to Increase, Cell Proliferation
Key event relationship 1979, AOP-Wiki
Upstream event: Increase, Chromosomal aberrations
Downstream event: Increase, Cell Proliferation

Taxa (evidence): human (high), rat (high), mouse (high)
Life stages: All life stages (high)
Sex: Unspecific (high)

Part of:
- Deposition of energy leading to lung cancer (AOP 272)
- Deposition of energy leading to occurrence of cataracts (AOP 478)

Description:
CAs are defined as abnormalities in the chromosome structure, often due to losses or gains of chromosome sections or the entire chromosomes itself, or chromosomal rearrangements (van Gent et al., 2001). These aberrant structures can come in a multitude of different forms. Types of CAs include: inversions, insertions, deletions, translocations, dicentric chromosomes (chromosomes that contain two centromeres, often resulting from telomere end fusions (Fenech & Natarajan 2011; Rode et al., 2016), centric ring chromosomes, acentric chromosome fragments, micronuclei (MN; small nucleus-like structures containing entire chromosomes or chromosome fragments (Fenech & Natarajan, 2011; Doherty et al., 2016), nucleoplasmic bridges (NBPs; a corridor of nucleoplasmic material containing chromatin that is attached to both daughter cell nuclei), nuclear buds (NBUDs; small MN-type structures that are still connected to the main nucleus (Fenech & Natarajan, 2011), and copy number variants (CNVs; deletions or duplications of chromosome segments (Russo et al., 2015).
If these CAs affect genes involved in controlling the cell cycle, this may result in increased cellular proliferation. CAs arising from cell transformation can lead to stalling in cell replication to initiate repair (Jackson et al., 2009). CAs can also cause a loss of cell cycle checkpoints resulting in cell proliferation due to the entry into S-phase of the cell cycle (Jackson et al., 2009; Hanahan & Weinburg, 2011). There are three types of genes that, if modified, may result in high rates of proliferation: proto-oncogenes, tumour suppressor genes (TSGs), and caretaker/stability genes (Vogelstein & Kinzler, 2004; Hanahan & Weinberg, 2011). Furthermore, gene fusions that result from CAs have also been implicated in augmenting cellular proliferation (Sanders & Albitar, 2010; Ghazavi et al., 2015; Kang et al., 2016).

Biological plausibility:
There is a strong biological plausibility for a relationship between CAs and rates of cellular proliferation. This is particularly emphasized in the context of carcinogenesis, as high cellular proliferation is a known hallmark of cancer, and an enabling characteristic of increased proliferation is genomic instability (Hanahan & Weinberg, 2011).Topical reviews are available documenting the contribution of CAs to cellular proliferation and/or cancer development (Mes-Masson & Witte, 1987; Bertram, 2001; Vogelstein & Kinzler, 2004; Ghazavi et al. ,2015; Kang et al., 2016). The link between chromosomal instability (CIN), which describes the rate of chromosome gains and losses, and cancer development has also been well documented (Thompson et al., 2017; Gronroos, 2018; Targa & Rancati, 2018; Lepage et al., 2019).
Many CAs are thought to be formed through two main mechanisms: inadequate repair of DNA damage, and errors in mitosis. If there is damage to the DNA that the cell is unable to properly repair, the unrepaired lesion may translate into a CAs (Bignold, 2009; Danford, 2012; Schipler & Iliakis, 2013); the type of resulting CA is often influenced by the cell cycle stage when the damage occurred (Danford, 2012; Registre et al., 2016; Vodicka et al., 2018), and the type of erroneous repair (Ferguson & Alt, 2001; Povirk, 2006; Bignold, 2009; Danford, 2012; Schipler & Iliakis, 2013). Errors made during repair may be particularly detrimental if they interrupt or modify critical genes, or if chromosome structures are created that cannot undergo mitosis (Schipler & Iliakis, 2013). Similarly, errors in mitosis that prevent chromosomes from being properly segregated may also lead to CAs. These errors could be due to by improper timing of centrosome separation, the presence of extra centrosomes, inappropriate mitotic spindle assembly and attachment to kinetochores (found on the centromeres), and incorrect sister-chromatid cohesion (Levine & Holland, 2018).
The presence of CAs in cells may be particularly detrimental if they alter the rate of cellular proliferation by affecting genes that control the cell cycle, namely proto-oncogenes, TSGs (Bertram, 2001; Vogelstein & Kinzler, 2004) or caretaker/stability genes (Vogelstein & Kinzler, 2004). Proto-oncogenes are genes that, when activated, promote cellular proliferation. CAs that increase activation of these genes may aberrantly boost cell cycling and therefore increase proliferation (Bertram, 2001; Vogelstein & Kinzler, 2004). Activation of proto-oncogenes have also been implicated in the cancer stem cell theory of carcinogenesis (Vicente-duen et al., 2013). Examples or proto-oncogenes include EGFR and KRAS (Sanders & Albitar, 2010). TSGs refer to genes that actively suppress cell proliferation and, in some cases, promote apoptosis (Bertram, 2001; Vogelstein & Kinzler, 2004; Sanders & Albitar, 2010). If these genes are silenced by CAs, this may remove cell cycle checkpoints, thus allowing for unhindered cellular proliferation and decreased apoptosis (Bertram, 2001; Vogelstein & Kinzler, 2004). Common TSGs are TP53 and RB (Hanahan & Weinberg, 2011). Lastly, caretaker/stability genes are those involved in the prevention and detection of DNA damage, and the instigation and completion of the required DNA repair (Vogelstein & Kinzler, 2004; Hanahan & Weinberg, 2011). If the function of these caretaker/stability genes is affected by CAs, this may result in genome-wide inadequate DNA repair, which in turn may result in genetic damage to TSGs or proto-oncogenes (Vogelstein & Kinzler, 2004). Genes involved in mismatch repair (MMR), nucleotide-excision repair (NER) and base-excision repair (BER) are all examples of caretaker/stability genes (Vogelstein & Kinzler, 2004).
There are also other CAs commonly associated with cancer. In prostate cancer, truncated TSGs such as TP53, PTEN, BRCA1, and BRCA2 are a result of chromosomal rearrangements (Mao et al., 2011). Similarly, chromosomal inversions were found to be responsible for just over half of the RET gene fusions associated with lung adenocarcinoma samples (Mizukami et al., 2014).

Empirical evidence:
There is moderate empirical evidence supporting the relationship between CAs and the cellular proliferation. The evidence presented below is summarized in table 8, here (click link). There are some available reviews that provide evidence for this relationship in the context of carcinogenesis, as high levels of cellular proliferation is one of the hallmarks of cancer (Hanahan & Weinberg, 2011). Many of these reviews focus especially on the structure and function of specific cancer-associated CAs (Mes-Masson & Witte, 1987; Ghazavi et al., 2015; Kang et al., 2016). Another interesting review discusses transgenic mouse models that have contributed to our understanding of how oncogenes and TSGs promote carcinogenesis in a variety of tissues (Fowlis & Balmain, 1992). Overall, however, there is a lack of empirical evidence available supporting dose and incidence concordance, little empirical evidence supporting temporal concordance, but strong empirical evidence supporting essentiality for this KER.
Dose and Incidence Concordance
Not identified.
Temporal Concordance
There were no studies identified that directly assessed the temporal concordance between CA and increasing rates of cellular proliferation. In a study examining MN frequency and cell proliferation in estrogen-responsive cancer cells treated with estradiol, both MN levels and proliferation rates were higher in estradiol-treated cells relative to controls at 140 and 216 hours post-treatment (Stopper et al., 2003). This suggests that both events are increased at the same time points in response to the estradiol. More work is required, however, to directly assess the temporal concordance between CA frequency and cell proliferation rates.
Essentiality
Much of the evidence for essentiality stems from studies of gene fusions produced by chromosomal translocations and the corresponding impact on cellular proliferation rates. One such gene fusion, JAFZ1-JJAZ1, has been identified in endometrial stromal sarcomas. The role of this relatively unknown translocation was evaluated using knock-down and knock-in experiments. When wild-type JJAZ1 was disabled by siRNA, HEK 293 cells expressing the JAFZ1-JJAZ1 fusion were found to have an increased rate of cellular proliferation (Li et al., 2007). Similarly, the role of the EML4-ALK fusion gene was examined in IL-3 dependent BA/F3 cells. These cells were transfected with a plasmid carrying only CD8, or CD8 in combination with ALK, EML4-ALK, or mutant EML4-ALK (which contained a lysine to methionine mutation in the kinase domain). In all cases, cell proliferation was found to increase linearly over 7 days in the presence of IL-3; in the absence of IL-3, all cells died by day 3 of culture, with the exception, however, of cells carrying EML4-ALK. Only cells with EML4-ALK were able to maintain a positive, linear growth in both the presence and absence of IL-3. Addition of a JAK2 inhibitor to these EML4-ALK cells resulted in a dose-dependent decline in cellular proliferation, such that at a dose of 10 um of inhibitor, cells numbers declined steadily until death at day 5. This is in contrast to the CD8-expressing cells exposed to the same inhibitor doses, in which there was only a very slight decline in cellular proliferation rates (Soda et al. 2007). Both of these studies provide evidence that translocations increase proliferation rates in cells.
In addition to causing gene fusions, translocations may also lead to the production of circular RNA fusion products (f-CircRNA), which can be studied to further understand the link between CAs and cellular proliferation. For example, f-CircPR has been associated with the PML-RARα translocation, f-CircM9 has been associated with the MLL-AF9 translocation, and expressions of f-CircPR or f-CircM9 were both found to increase cell proliferation rates in mouse embryonic fibroblasts. Inhibition of these f-CircRNAs, either through addition of silencing shRNA or by using a mutant non-circularizing f-CircRNA, resulted in decreased rates of cell proliferation (Guarnerio et al., 2016). These results again indicate that there is a relationship between CAs and increased cellular proliferation.
Other experiments provide evidence that CAs can increase cellular proliferation using cancer cells. Using two human Philadelphia chromosome-positive acute lymphoblastic leukemia (Ph+ALL) cell lines (both of which contain the BCR-ABL translocation), cellular proliferation was studied by cell counting and by analyzing levels of phosphorylated ErbB2. ErbB2 is a member of the ERB receptor tyrosine kinase family that is involved in pro-proliferative signalling, and it is known to be expressed in cells from ALL patients. Cell proliferation rates were found to decline in a dose-dependent fashion when treated with either an ErbB family tyrosine kinase inhibitor, or a more specific ErbB1/ErbB2 tyrosine kinase inhibitor. Furthermore, treatment with the ErbB family inhibitor also resulted in significant decreases in phosphorylated ErbB2 (Irwin et al., 2013). In another set of experiments using estrogen receptor-positive human ovarian cancer cells, treatment of cells with estrogen were found to have significantly increased levels of MN and significantly increased proliferation rates relative to vehicle-treated control cells; furthermore, there were more cells in S-phase and fewer in the G2/M phases of the cell cycle relative to controls. These results were specific to estrogen-response cells, as treatment of estrogen receptor-negative human ovarian cancer cells with estrogen did not result in any changes to MN or cell proliferation. Furthermore, addition of an estrogen antagonist to estrogen-responsive cells maintained MN frequencies and cell proliferation at control levels (Stopper et al., 2003).
Human Epidemiology Association and Genetic Studies
Very often, CAs result in gene fusions. A gene fusion occurs when two genes not normally in close proximity to each other are juxtaposed; this may result in altered expression of one or both genes, or an altered gene product (Mitelman, 2005). There are several well-known gene fusions implicated in carcinogenesis that are associated with increased cellular proliferation. One well-characterized gene fusion is the Philadelphia chromosome, also known as the BCR-ABL1 fusion. This gene fusion is formed by a translocation between chromosome 9 and 22, and is commonly found in chronic myelogenous leukemia (CML) (Mes-Masson and Witte 1987; Kang et al. 2016), as well as acute lymphoblastic leukemia (ALL) (Ghazavi et al., 2015). The protein created from BCR-ABL1 has elevated tyrosine kinase activity, and was shown to increase activation of cellular proliferation pathways (Ghazavi et al., 2015; Kang et al., 2016) including JAK2/STAT, PI3K-AKT, and MAPK/ERK (Kang et al., 2016). Another common gene fusion partner is ALK, which is a receptor tyrosine kinase involved in the PI3K-AKT signalling pathway. Very often, ALK gene fusions result in upregulated ALK expression, and a resulting increase in pro-proliferative signalling in the PI3K-AKT pathway. In non-small cell lung cancer, the ALK-EML4 gene fusion is particularly common (Sanders & Albitar, 2010). Similarly, ETV6-RUNX1 is the most common fusion gene in B-cell precursor acute lymphoblastic leukemia (BCP-ALL), and is thought to initiate leukemogenesis (Ghazavi et al., 2015).

Uncertainties and inconsistencies:
Uncertainties in this KER are as follows:
- A study using peripheral blood lymphocytes isolated from head and neck cancer patients found significantly increased CAs (including chromosome-type aberrations, chromatid-type aberrations, dicentric chromosomes, aneuploidy, MN, NPBs and NBUDs) relative to healthy controls. In the lymphocytes from these same cancer patients, however, the cell proliferation rates were significantly decreased (George et al., 2014).
- Characterization of 20 different ameloblastomas, which are benign tumours associated with the jaw, found low CAs frequencies and low rates of cellular proliferation (Jääskeläinen et al., 2002).

Known modulating factors:
Not established.

Quantitative understanding:
Quantitative understanding has not been well-established for this KER. There were no studies identified that documented a response-response relationship between CA frequency and cell proliferation rates, and a severe lack of time scale-oriented studies. Overall, more research is required to establish a quantitative understanding of this KER.

Response-response relationship:
Not established.

Time scale:
Studies that directly assessed the time scale between CAs and cellular proliferation were not identified. However, differences in cellular proliferation rates for cells with different CA-related manipulations or treatments were evident within the first 3 days of culture (Stopper et al., 2003; Li et al., 2007; Soda et al., 2007; Irwin et al., 2013; Guarnerio et al., 2016). More studies are required, however, to formulate a detailed time scale relating these two events.

Feedback loops:
Not established.

Taxonomic applicability:
The domain of applicability pertains to all multicellular organisms, as cell proliferation and death regulate tissue homeostasis (Pucci et al., 2000).

References:
Bertram, J.S. (2001), "The molecular biology of cancer.", Mol. Aspects. Med. 21:166–223. doi:10.1016/S0098-2997(00)00007-8.
Bignold, L.P. (2009), "Mechanisms of clastogen-induced chromosomal aberrations: A critical review and description of a model based on failures of tethering of DNA strand ends to strand-breaking enzymes.", Mutat. Res., 681(2-3):271–298. doi:10.1016/j.mrrev.2008.11.004.
Danford, N. (2012), "The Interpretation and Analysis of Cytogenetic Data.", Methods Mol. Biol., 817:93-120. doi:10.1007/978-1-61779-421-6.
Doherty, A., S.M. Bryce & J.C. Bemis (2016), "The In Vitro Micronucleus Assay. Methods in molecular biology", (Clifton, N.J.). 817:121-41. doi: 10.1007/978-1-61779-421-6_7.
Fenech, M. & A.T. Natarajan (2011), "Molecular mechanisms of micronucleus, nucleoplasmic bridge and nuclear bud formation in mammalian and human cells.", Mutagenesis 26(1):125–132. doi:10.1093/mutage/geq052.
Ferguson, D.O. & F.W. Alt (2001), "DNA double strand break repair and chromosomal translocation: Lessons from animal models.", Oncogene 20(40):5572–5579.
Fowlis, D.J. & A. Balmain (1993), "Oncogenes and Tumour Suppressor Genes in Transgenic Mouse Models of Neoplasia.", Eur. J. of Cancer 29A(4):638-45. doi: 10.1016/S0959-8049(05)80170-4.
van Gent D.C., J.H.J. Hoeijmakers & R. Kanaar (2001), "Chromosomal stability and the DNA double-stranded break connection.", Nat. Rev. Genet. 2(3):196–206. doi:10.1038/35056049. http://www.ncbi.nlm.nih.gov/pubmed/11256071.
George, A., R. Dey & V.B. Dqhumhh (2014), "Nuclear Anomalies, Chromosomal Aberrations and Proliferation Rates in Cultured Lymphocytes of Head and Neck Cancer Patients.", Asian Pacific journal of cancer prevention. 15(3):1119-1123. doi:10.7314/APJCP.2014.15.3.1119.
Ghazavi, F. et al. (2015), "Molecular basis and clinical significance of genetic aberrations in B-cell precursor acute lymphoblastic leukemia.", Exp Hematol. 43(8):640–653. doi:10.1016/j.exphem.2015.05.015.
Gronroos, E. (2018), "Tolerance of Chromosomal Instability in Cancer: Mechanisms and Therapeutic Opportunities.", Cancer Res. 78(23):6529-6535, doi:10.1158/0008-5472.CAN-18-1958.
Guarnerio, J. et al. (2016), "Oncogenic Role of Fusion-circRNAs Derived from Article Oncogenic Role of Fusion-circRNAs Derived from Cancer-Associated Chromosomal Translocations.", Cell. 165(2):289–302. doi:10.1016/j.cell.2016.03.020.
Hanahan, D. & R.A. Weinberg (2011), "Review Hallmarks of Cancer: The Next Generation.", Cell. 144(5):646–674. doi:10.1016/j.cell.2011.02.013.
Irwin, M.E. et al. (2013), "Small Molecule ErbB Inhibitors Decrease Proliferative Signaling and Promote Apoptosis in Philadelphia Chromosome – Positive Acute Lymphoblastic Leukemia.", PLoS One, 8(8):1–10. doi:10.1371/journal.pone.0070608.
Jääskeläinen, K. et al. (2002), "Cell proliferation and chromosomal changes in human ameloblastoma.", Cancer Genetics and Cytogenetics. 136(1):31-7. doi: 10.1016/S0165-4608(02)00512-5.
Jackson, S. P., and& Bartek, J. (2009),. “The DNA-damage response in human biology and disease.” Nature, 461(7267), 1071–1078. https://doi.org/10.1038/nature08467
Kang, Z.J. et al. (2016), "The Philadelphia chromosome in leukemogenesis.", Chin J Cancer.:1–15. doi:10.1186/s40880-016-0108-0.
Lepage, C.C. et al. (2019), "Detecting Chromosome Instability in Cancer: Approaches to Resolve Cell-to-Cell Heterogeneity.", Cancers (Basel), 11(2): pii: E226. doi:10.3390/cancers11020226.
Levine, M.S. & A.J. Holland (2018), "The impact of mitotic errors on cell proliferation and tumorigenesis.", Genes Dev., 32(9-10):620–638. doi:10.1101/gad.314351.118.620.
Li, H. et al. (2007), "Effects of rearrangement and allelic exclusion of JJAZ1 / SUZ12 on cell proliferation and survival.", PNAS, 104(50):20001–20006.
Mao, X. et al. (2011), "Chromosome rearrangement associated inactivation of tumour suppressor genes in prostate cancer.", American Journal of Cancer Research. 1(5):604-17.
Mes-Masson, A.-M. & O.N. Witte (1987), "Role of The abl Oncogene in Chronic Myelogenous Leukemia.", Advances in Cancer Research. 49:53-74. doi: 10.1016/S0065-230X(08)60794-0.
Mitelman, F. (2005), "Deep Insight Section: Cancer cytogenetics update", Atlas of Genetic and Cytogenetics in Oncology and Haematology, 9(2):188–190. doi:10.4267/2042/38202.
Mizukami, T. et al. (2014), "Molecular Mechanisms Underlying Oncogenic RET Fusion in lung adenocarcinoma.", J Thorac Oncol. 9(5):622–630. doi:10.1097/JTO.0000000000000135.
Povirk, L.F. (2006), "Biochemical mechanisms of chromosomal translocations resulting from DNA double-strand breaks.", DNA Repair (Amst). 5(9-10):1199–1212. doi:10.1016/j.dnarep.2006.05.016.
Pucci, B., M. Kasten & A. Giordano (2000), "Cell Cycle and Apoptosis 1", Neoplasia, 2(4):291–299.doi: 10.1038/sj.neo.7900101
Registre, M., R. Proudlock & N. Carolina (2016), "The In Vitro Chromosome Aberration Test.", Genetic Toxicology Testing. 207-267. doi: 10.1016/B978-0-12-800764-8.00007-0.
Rode, A. et al. (2016), "Chromothripsis in cancer cells: An update.", Int. J. Cancer, 138(10):2322–2333. doi:10.1002/ijc.29888.
Russo, A. et al. (2015), "Review Article Genomic Instability: Crossing Pathways at the Origin of Structural and Numerical Chromosome Changes.", Envrion. Mol. Mutagen. 56(7):563-580. doi:10.1002/em.
Sanders, H.R. & M. Albitar (2010), "Somatic mutations of signaling genes in non-small-cell lung cancer.", Cancer Genet Cytogenet. 203(1):7–15. doi:10.1016/j.cancergencyto.2010.07.134.
Schipler, A. & G. Iliakis (2013), "DNA double-strand – break complexity levels and their possible contributions to the probability for error-prone processing and repair pathway choice.", Nucleic Acids Res., 41(16):7589–7605. doi:10.1093/nar/gkt556.
Soda, M. et al. (2007), "Identification of the transforming EML4 – ALK fusion gene in non-small-cell lung cancer.", Nature, 448(7153):561-566. doi:10.1038/nature05945.
Stopper, H. et al. (2003), "Increased cell proliferation is associated with genomic instability: elevated micronuclei frequencies in estradiol-treated human ovarian cancer cells.", Mutagenesis 18(3):243-247. doi:10.1093/mutage/18.3.243.
Targa, A. & G. Rancati (2018), "Cancer: a CINful evolution.", Curr Opin Cell Biol. 2018 Jun;52:136-144., doi:10.1016/j.ceb.2018.03.007
Thompson, L.L. et al. (2017), "Evolving Therapeutic Strategies to Exploit Chromosome Instability in Cancer.", Cancers (Basel), 9(11): pii: E151 doi:10.3390/cancers9110151.
Vicente-Duenas, C. et al. (2013), "Function of oncogenes in cancer development: a changing paradigm", EMBO J., 32(11):1502–1513. doi:10.1038/emboj.2013.97.
Vodicka, P. et al. (2018), "Genetic variation of acquired structural chromosomal aberrations.", Mutat Res Gen Tox En, 836(May):13–21. doi:10.1016/j.mrgentox.2018.05.014.
Vogelstein, B. & K.W. Kinzler (2004), "Cancer genes and the pathways they control.", Nat. Med, 10(8):789–799. doi:10.1038/nm1087.